Prednisolone Drug Metabolism Action Pathway (PW144964)

Organism: Homo sapiens
Category: Drug Action

Compounds and other labels in the diagram
Prednisolone